# PREX2 (phosphatidylinositol-3,4,5-trisphosphate dependent Rac exchange factor 2)

Organism: Homo sapiens
Source: PhosphoSitePlus regulatory sites

Modified sites with a known effect (1):
- S1107 phosphorylation: DTISNRDsYSDCNSN | function: intracellular localization; activity, inhibited | PMID 26438819

Protein type: GEF; GEF, Rac/Rho; Phosphatase, regulatory subunit
UniProt: Q70Z35
